# Pyrazofurin (USAN)
KEGG drug D05658
Also called: Pirazofurin (INN)

[Properties]
Formula: C9H13N3O6
Exact mass: 259.0804
Mol weight: 259.22

[Efficacy]
Antineoplastic, Antimetabolite

[Comment]
Same as: C22195

[Cross-references]
CAS: 30868-30-5
PubChem: 47207319
LigandBox: D05658
NIKKAJI: J20.396C
